LYL1 (Homo sapiens): relations recorded in Comparative Toxicogenomics Database
This database curates links between chemicals and genes. Its gene-to-gene pairs are inferred by rule, often only because both genes are linked to the same chemical, so the cited papers may not show a direct effect.

LYL1 has its expression controlled by TGFB1 [PMID 30165855].
LYL1 is affected by 17beta-estradiol [PMID 30165855]; S-(1,2-dichlorovinyl)-L-cysteine [PMID 35811015]; all-trans-retinoic acid [PMID 17218384, 33167477]; aristolochic acid A [PMID 33212167]; benzo[a]pyrene [PMID 27901495]; bisphenol A [PMID 27685785, 34947998]; cadmium dichloride [PMID 12160620]; lipopolysaccharide [PMID 26582142, 35811015]; sunitinib [PMID 31533062]; valproic acid [PMID 29154799].